Curated chemical-gene interactions, Comparative Toxicogenomics Database
Organism: organism not stated

The compound binds to protein:
- ADGRL1 (PMID 21116493)
- NRXN1 (PMID 9430716)

Compound: black widow spider venom (MeSH C038599)
